Increased SARS-CoV-2 production
Key event 1847, AOP-Wiki

Level of organisation: Cellular
Cell type: cell
Organ: organ
Component: process viral RNA genome replication (GO:0039694), object viral RNA-directed RNA polymerase complex (GO:0031381), action increased
Component: process positive stranded viral RNA replication (GO:0039690), object viral RNA-directed RNA polymerase complex (GO:0031381), action increased
Component: process viral RNA genome packaging (GO:0019074), object viral assembly compartment (GO:0072516), action increased
Component: process mRNA transcription (GO:0009299), object ssRNA viral genome (GO:0019024), action increased
Component: process viral translation (GO:0019081), object ssRNA viral genome (GO:0019024), action increased
Upstream events: Interferon-I antiviral response, antagonized by SARS-CoV-2; SARS-CoV-2 cell entry
Downstream events: Toll Like Receptor (TLR) Dysregulation; Diminished protective oxidative stress response; Sustentacular cells, decrease; Intestinal barrier, disruption; Viral infection and host-to-host transmission, proliferated; Increase, Cell death
Taxa (evidence): Homo sapiens (high), Mus musculus (moderate), Mustela putorius furo (moderate)
Life stages: All life stages (high)
Sex: Unspecific (high)

Part of:
- Binding of SARS-CoV-2 to ACE2 receptor leading to acute respiratory distress associated mortality (AOP 320, as key event)
- Binding to ACE2 leading to thrombosis and disseminated intravascular coagulation (AOP 379, as key event)
- SARS-CoV-2 infection of olfactory epithelium leading to impaired olfactory function (short-term anosmia) (AOP 394, as key event)
- SARS-CoV-2 infection leading to hyperinflammation (AOP 406, as key event)
- SARS-CoV-2 infection leading to pyroptosis (AOP 407, as key event)
- Binding of SARS-CoV-2 to ACE2 in enterocytes leads to intestinal barrier disruption (AOP 422, as key event)
- Binding of SARS-CoV-2 to ACE2 leads to viral infection proliferation (AOP 430, as key event)
- Binding of SARS-CoV-2 to ACE2 leads to hyperinflammation (via cell death) (AOP 468, as key event)

How it works:
This KE1847 "Increase coronavirus production" deals with how the genome of the severe acute respiratory syndrome coronavirus 2 (SARS-CoV-2) is translated, replicated, and transcribed in detail, and how the genomic RNA (gRNA) is packaged, and the virions are assembled and released from the cell.
Coronavirus is a class of viruses that have single-stranded positive-sense RNA genomes in their envelopes [D. Kim et al.]. The virus contains a 29.7 kB positive-sense RNA genome flanked by 5' and 3' untranslated regions of 265 and 342 nucleotides, respectively [E. J. Snijder et al.] that contain cis-acting secondary RNA structures essential for RNA synthesis [N. C. Huston et al.]. The genome just prior to the 5′ end contains the transcriptional regulatory sequence leader (TRS-L) [C.J. Budzilowicx et al.]. The SARS-CoV genome is polycistronic and contains 14 open reading frames (ORFs) that are expressed by poorly understood mechanisms [E. J. Snijder et al.]. Preceding each ORF there are other TRSs called the body TRS (TRS B). The 5′ two-thirds of the genome contains two large, overlapping, nonstructural ORFs and the 3′ third contains the remainder ORFs [H. Di et al.]. Genome expression starts with the translation of two large ORFs of the 5’ two-thirds: ORF1a of 4382 amino acids and ORF1ab of 7073 amino acid that occurs via a programmed (- 1) ribosomal frameshifting [E. J. Snider et al.], yielding pp1a and pp1ab. These two polyproteins are cleaved into 16 subunits by two viral proteinases encoded by ORF1a, nsp3, and nsp5 that contain a papain-like protease domain and a 3C-like protease domain [M. D. Sacco et al.]. The processing products are a group of replicative enzymes, named nsp1-nsp16, that assemble into a viral replication and transcription complex (RTC) associated with membranes of endoplasmic reticulum (ER) with the help of various membrane-associated viral proteins [S. Klein et al., E. J. Snijder et al., P. V'Kovski, et al.]. Besides replication, which yields the positive-sense gRNA, the replicase also mediates transcription leading to the synthesis of a nested set of subgenomic (sg) mRNAs to express all ORFs downstream of ORF1b that encode structural and accessory viral proteins. These localize to the 3′ one-third of the genome, as stated above, and result in a 3′ coterminal nested set of 7–9 mRNAs that share ~70–90 nucleotide (nt) in the 5′ leader and that is identical to the 5′ end of the genome [P. Liu, and J. Leibowitz]. sgRNAs encode conserved structural proteins (spike protein [S], envelope protein [E], membrane protein [M], and nucleocapsid protein [N]), and several accessory proteins. SARS-CoV-2 is known to have at least six accessory proteins (3a, 6, 7a, 7b, 8, and 10). Overall the virus is predicted to express 29 proteins [D. Kim et al.]. The gRNA is packaged by the structural proteins to assemble progeny virions.
Viral translation:
SARS-CoV-2 is an enveloped virus with a single-stranded RNA genome of ~30 kb, sequence orientation in a 5’ to 3’ direction typical of positive sense and reflective of the resulting mRNA [D. Kim et al.]. The SARS-CoV-2 genome contains a 5’-untranslated region (UTR; 265 bp), ORF1ab (21,289 bp) holding two overlapping open reading frames (13,217 bp and 21,289 bp, respectively) that encode two polyproteins [D. Kim et al.]. Other elements of the genome include are shown below [V. B. O'Leary et al.]. The first event upon cell entry is the primary translation of the ORF1a and ORF1b gRNA to produce non-structural proteins (nsps).
This is completely dependent on the translation machinery of the host cell. Due to fewer rare “slow-codons”, SARS-CoV-2 may have a higher protein translational rate, and therefore higher infectivity compared to other coronavirus groups [V. B. O'Leary et al.]. The ORF1a produces polypeptide 1a (pp1a, 440–500 kDa) that is cleaved into nsp-1 through nsp-11. A -1 ribosome frameshift occurs immediately upstream of the ORF1a stop codon, to allow translation through ORF1b, yielding 740–810 kDa polypeptide pp1ab, which is cleaved into 15 nsps [D. Kim et al.]. Two overlapping ORFs, ORF1a and ORF1b, generate continuous polypeptides, which are cleaved into a total of 16 so-called nsps [Y Finkel et al.]. Functionally, there are five proteins from pp1ab (nsp-12 through nsp-16) as nsp-1-11 are duplications of the proteins in pp1a due to the ORF overlap. The pp1a is approximately 1.4–2.2 times more expressed than pp1ab. After translation, the polyproteins are cleaved by viral proteases nsp3 and nsp5. Nsp5 protease can be referred to as 3C-like protease (3CLpro) or as main protease (Mpro), as it cleaves the majority of the polyprotein cleavage sites. [H.A. Hussein et al.] Nsp1 cleavage is quick and nsp1 associates with host cell ribosomes and results in host cellular shutdown, suppressing host gene expression [M. Thoms et al.]. Fifteen proteins, nsp2–16 constitute the viral RTC. They are targeted to defined subcellular locations and establish a network with host cell factors. Nsp2–11 remodel host membrane architecture, mediate host immune evasion and provide cofactors for replication, whilst nsp12–16 contain the core enzymatic functions involved in RNA synthesis, modification and proofreading [P. V'Kovski et al.]. nsp-7 and nsp-8 form a complex priming the RNA-dependent RNA polymerase (RdRp or RTC) - nsp-12. nsp14 provides a 3′–5′ exonuclease activity providing RNA proofreading function. Nsp-10 composes the RNA capping machinery nsp-9. nsp13 provides the RNA 5′-triphosphatase activity. Nsp-14 is a N7-methyltransferase and nsp-16 the 2′-O-methyltransferase. Many of the nsps have multiple functions and many viral proteins are involved in innate immunity inhibition. Nsp-3 is involved in vesicle formation along with nsp-4 and nsp-6 where viral replication occurs. Interactions between SARS-CoV-2 proteins and human RNAs thwart the IFN response upon infection: nsp-16 binds to U1 and U2 splicing RNAs to suppress global mRNA splicing; nsp-1 binds to 40S ribosomal RNA in the mRNA entry channel of the ribosome to inhibit host mRNA translation; nsp-8 and nsp-9 bind to the 7SL RNA to block protein trafficking to the cell membrane [A. K. Banerjee et al.]. Xia et al. [H. Xia et al.] found that nsp-6 and nsp-13 antagonize IFN-I production via distinct mechanisms: nsp-6 binds TANK binding kinase 1 (TBK1) to suppress interferon regulatory factor 3 (IRF3) phosphorylation, and nsp-13 binds and blocks TBK1 phosphorylation.
Viral transcription and replication:
Viral transcription and replication occur at the viral replication organelle (RO) [E. J. Snijder et al.]. The RO is specifically formed during infection by reshaping ER and other membranes, giving rise to small spherular invaginations, and large vesiculotubular clusters, consisting of single- and/or double-membrane vesicles (DMV), convoluted membranes (CM) and double-membrane spherules invaginating from the ER [S. Klein et al., E. J. Snijder et al.]. There is some evidence that DMV accommodate viral replication which is based on radiolabelling viral RNA with nucleoside precursor ([5-3[H]uridine) and detection by EM autoradiography [E. J. Snijder et al.].
Viral replicative proteins and specific host factors are recruited to ROs [E. J. Snijder et al.]. RNA viral genome is transcribed into messenger RNA by the viral RTC [P. Ahlquist et al.]. Viral RTC act in combination with other viral and host factors involved in selecting template RNAs, elongating RNA synthesis, differentiating genomic RNA replication from mRNA transcription, modifying product RNAs with 5’ caps or 3’ polyadenylate [P. Ahlquist et al.]. Positive-sense (messenger-sense) RNA viruses replicate their genomes through negative-strand RNA intermediates [M. Schwartz et al.]. The intermediates comprise full-length negative-sense complementary copies of the genome, which functions as templates for the generation of new positive-sense gRNA, and a nested set of sg mRNAs that lead to the expression of proteins encoded in all ORFs downstream of ORF1b. The transcription of coronaviruses is a discontinuous process that produces nested 3′ and 5′ co-terminal sgRNAs. Of note, the synthesis of sg mRNAs is not exclusive to the order Nidovirales but a discontinuous minus-strand synthesis strategy to produce a nested set of 3′ co-terminal sg mRNAs with a common 5′ leader in infected cells are unique features of the coronaviruses and arteriviruses [W. A. Miller and G. Koev.]. Of note, the produced genomic RNA represents a small fraction of the total vRNA [N. S. Ogando et al.].
The discontinuous minus-strand synthesis of a set of nested sg mRNAs happens during the synthesis of the negative-strand RNA, by an interruption mechanism of the RTC as it reads the TRS-B preceding each gene in the 3′ one-third of the viral genome [I. Sola, F. Almazan et al., I. Sola, J. L. Moreno, et al.]. The synthesis of the negative-strand RNA stops and is re-initiated at the TRS-L of the genome sequence close from the 5′ end of the genome [H. Di et al.]. Therefore, the mechanism by which the leader sequence is added to the 5' end requires that the RTC switches template by a jumping mechanism. This interruption process involves the interaction between complementary TRSs of the nascent negative-strand RNA TRS-B and the positive-strand gRNA at the positive-sense TRS-L. The TRS-B site has a 7-8 bp conserved core sequence (CS) that facilitates RTC template switching as it hybridizes with a near complementary CS in the TRS-L [I. Sola, F. Almazan et al. I. Sola, J. L. Moreno, et al.]. Upon re-initiation of RNA synthesis at the TRS-L region, a negative-strand copy of the leader sequence is added to the nascent RNA to complete the synthesis of negative-strand sgRNAs. This means that all sg mRNAs as well as the genomic RNA share a common 5' sequence, named leader sequence [X. Zhang et al.]. This programmed template switching leads to the generation of sg mRNAs with identical 5' and 3' sequences, but alternative central regions corresponding to the beginning of each structural ORF [I. Sola et al. 2015, S. G. Sawicki et al., Y. Yang et al.]. Of note, the existence of TRSs also raises the possibility that these sites are at the highest risk of recombining through TRS-B mediated template switching [Y. Yang]. The set of sg mRNAs is then translated to yield 29 identified different proteins [F. Wu et al.], although many papers have identified additional ORFs [D. Kim et al.. Y. Finkel et al., A. Vandelli et al.]. The translation of the linear single-stranded RNA conducts to the generation of the following proteome: 4 are structural proteins, S, N, M, and E; 16 proteins nsp: the first 11 are encoded in ORF1a whereas the last 5 are encoded in ORF1ab. In addition, 9 accessory proteins named ORF3a, ORF3b, ORF6, ORF7a, ORF7b, ORF8, ORF9b, ORF9c, and ORF10 have been identified [F. Wu et al.]. At the beginning of infection, there is the predominant expression of the nsp that result from ORF1a and ORF1ab, however, at 5 hpi, the proteins encoded by the 5′ last third are found in higher amounts, and the nucleoprotein is the protein found in higher levels [Y. Finkel et al.].
Viral assembly:
The final step of viral production requires virion assembly and this process is not well explored for SARS-CoV-2. For example, the role of the structural proteins of SARS-CoV-2 in virus assembly and budding in not known. In general, all beta-coronavirus structural proteins assemble at the endoplasmic reticulum (ER)-to-Golgi compartment [J. R. Cohen et al., A. Perrier et al.] and viral assembly requires two steps: Genome packaging which is a process in which the SARS-CoV-2 gRNA must be coated by the viral protein nucleoprotein (N) protein, forming viral ribonucleoprotein (vRNPs) complexes, before being selectively packaged into progeny virions [P. V'Kovski et al.], a step in which vRNPs bud into the lumen of the ER and the ER-Golgi intermediate compartment (ERGIC) [N. S. Ogando et al.]. This results in viral particles enveloped with host membranes containing viral M, E, and S transmembrane structural proteins that need to be released from the cell.
SARS-CoV-2 gRNA packaging involves the N protein. The N protein of human coronaviruses is highly expressed in infected cells. It is considered a multifunctional protein, promoting efficient sub-genomic viral RNA transcription, viral replication, virion assembly, and interacting with multiple host proteins [P. V'Kovski et al., D. E. Gordon et al., R. McBride, and M. van Zyl, B. C.]. In relation to transcription and replication, the N protein could provide a cooperative mechanism to increase protein and RNA concentrations at specific localizations S. Alberti, and S. Carra, S. F. Banani et al.], and this way organize viral transcription. Five studies have shown that N protein undergoes liquid-liquid phase separation (LLPS) in vitro [A. Savastano et al., H. Chen et al., C. Iserman et al., T. M. Perdikari et al., J. Cubuk et al.], dependent on its C-terminal domain (CTD) [H. Chen et al.]. It has been hypothesised that N could be involved in replication close to the ER and in packaging of gRNA into vRNPs near the ERGIC where genome assembly is thought to take place [A. Savastano et al.], but so far this is still speculative. Phosphorylation of N could adjust the physical properties of condensates differentially in ways that could accommodate the two different functions of N: transcription and progeny genome assembly [A. Savastano et al., C. Iserman et al., C. R. Carlson et al.].
The ERGIC constitutes the main assembly site of coronaviruses [S. Klein et al., E. J. Snijder et al., L. Mendonca et al.] and budding events have been seen by EM studies. For SARS-CoV-2, virus-budding was mainly clustered in regions with a high vesicle density and close to ER- and Golgi-like membrane arrangements [S. Klein et al., E. J. Snijder et al., L. Mendonca et al.]. The ectodomain of S trimers were found facing the ERGIC lumen and not induce membrane curvature on its own, therefore proposing that vRNPs and spike trimers [S. Klein et al.].
Finally, it has been shown that SARS-CoV-2 virions de novo formed traffic to lysosomes for unconventional egress by Arl8b-dependent lysosomal exocytosis [S. Ghosh et al.]. This process results in lysosome deacidification, inactivation of lysosomal degradation enzymes, and disruption of antigen presentation [S. Ghosh et al.].

How it is measured or detected:
Viral translation:
SARS-CoV-2 Nsp1 binds the ribosomal mRNA channel to inhibit translation [Schubert et al. 2020]
- Sucrose pelleting binding assay to verify Nsp1–40S complex formation
- In vivo translation assay
- Transient expression of FLAG-Nsp1 in HeLa cells and puromycin incorporation assay
SARS-CoV-2 disrupts splicing, translation, and protein trafficking [Banerjee et al. 2020]
- SARS-CoV-2 viral protein binding to RNA
- Interferon stimulation experiments
- Splicing assessment experiments
- IRF7-GFP splicing reporter, 5EU RNA labeling, capture of biotinylated 5EU labeled RNA
Membrane SUnSET assay for transport of plasma membrane proteins to the cell surface
Viral transcription:
The mRNA transcripts are detected by the real-time reverse transcription-PCR (RT-PCR) assay. Several methods targeting the mRNA transcripts have been developed, which includes the RT-PCR assays targeting RdRp/helicase (Hel), spike (S), and nucleocapsid (N) genes of SARS-CoV-2 [Chan et al.]. RT-PCR assays detecting SARS-CoV-2 RNA in saliva include quantitative RT-PCR (RT-qPCR), direct RT-qPCR, reverse transcription-loop-mediated isothermal amplification (RT-LAMP) [Nagura-Ikeda M, et al.]. The viral mRNAs are reverse-transcribed with RT, followed by the amplification by PCR.
Viral replication:
viral replication is measured by RT-qPCR in infected cells, formation of liquid organelles is assessed in vitro reconstitution systems and in infected cells. Labelling by radioactive nucleosides.
Viral production:
Plaque assays, infectivity assays, RT-qPCR to detect viral RNA in released virions, sequencing to detect mutations in the genome, electron microscopy.

Taxonomic applicability:
Broad mammalian host range has been demonstrated based on spike protein tropism for and binding to ACE2 [Conceicao et al. 2020; Wu et al. 2020] and cross-species ACE2 structural analysis [Damas et al. 2020]. No literature has been found on primary translation and molecular interactions of nsps in non-human host cells, but it is assumed to occur if the virus replicates in other species.
Very broad mammalian tropism: human, bat, cat, dog, civet, ferret, horse, pig, sheep, goat, water buffalo, cattle, rabbit, hamster, mouse

References:
1. D. Kim et al., The Architecture of SARS-CoV-2 Transcriptome. Cell 181, 914-921 e910 (2020).
2. E. J. Snijder et al., Unique and Conserved Features of Genome and Proteome of SARS-coronavirus, an Early Split-off From the Coronavirus Group 2 Lineage. Journal of Molecular Biology 331, 991-1004 (2003).
3. N. C. Huston et al., Comprehensive in vivo secondary structure of the SARS-CoV-2 genome reveals novel regulatory motifs and mechanisms. Mol Cell 81, 584-598 e585 (2021).
4. C. J. Budzilowicz, S. P. Wilczynski, S. R. Weiss, Three intergenic regions of coronavirus mouse hepatitis virus strain A59 genome RNA contain a common nucleotide sequence that is homologous to the 3' end of the viral mRNA leader sequence. J Virol 53, 834-840 (1985).
5. H. Di, A. A. McIntyre, M. A. Brinton, New insights about the regulation of Nidovirus subgenomic mRNA synthesis. Virology 517, 38-43 (2018).
6. M. D. Sacco et al., Structure and inhibition of the SARS-CoV-2 main protease reveal strategy for developing dual inhibitors against M(pro) and cathepsin L. Sci Adv 6, (2020).
7. S. Klein et al., SARS-CoV-2 structure and replication characterized by in situ cryo-electron tomography. BioRxiv, (2020).
8. E. J. Snijder et al., A unifying structural and functional model of the coronavirus replication organelle: Tracking down RNA synthesis. PLoS Biol 18, e3000715 (2020).
9. P. V'Kovski, A. Kratzel, S. Steiner, H. Stalder, V. Thiel, Coronavirus biology and replication: implications for SARS-CoV-2. Nat Rev Microbiol, (2020).
10. P. Liu, J. Leibowitz, in Molecular Biology of the SARS-Coronavirus. (2010), chap. Chapter 4, pp. 47-61.
11. V. B. O'Leary, O. J. Dolly, C. Hoschl, M. Cerna, S. V. Ovsepian, Unpacking Pandora From Its Box: Deciphering the Molecular Basis of the SARS-CoV-2 Coronavirus. Int J Mol Sci 22, (2020).
12. Y. Finkel et al., The coding capacity of SARS-CoV-2. Nature 589, 125-130 (2021).
13. H. A. Hussein, R. Y. A. Hassan, M. Chino, F. Febbraio, Point-of-Care Diagnostics of COVID-19: From Current Work to Future Perspectives. Sensors (Basel) 20, (2020).
14. M. Thoms et al., Structural basis for translational shutdown and immune evasion by the Nsp1 protein of SARS-CoV-2. Science 369, 1249-1255 (2020).
15. A. K. Banerjee et al., SARS-CoV-2 Disrupts Splicing, Translation, and Protein Trafficking to Suppress Host Defenses. Cell 183, 1325-1339 e1321 (2020).
16. H. Xia et al., Evasion of Type I Interferon by SARS-CoV-2. Cell Rep 33, 108234 (2020).
17. P. Ahlquist, RNA-dependent RNA polymerases, viruses, and RNA silencing. Science 296, 1270-1273 (2002).
18. M. Schwartz et al., A Positive-Strand RNA Virus Replication Complex Parallels Form and Function of Retrovirus Capsids. Molecular Cell 9, 505-514 (2002).
19. W. A. Miller, G. Koev, Synthesis of subgenomic RNAs by positive-strand RNA viruses. Virology 273, 1-8 (2000).
20. N. S. Ogando et al., SARS-coronavirus-2 replication in Vero E6 cells: replication kinetics, rapid adaptation and cytopathology. J Gen Virol 101, 925-940 (2020).
21. I. Sola, F. Almazan, S. Zuniga, L. Enjuanes, Continuous and Discontinuous RNA Synthesis in Coronaviruses. Annu Rev Virol 2, 265-288 (2015).
22. I. Sola, J. L. Moreno, S. Zuniga, S. Alonso, L. Enjuanes, Role of nucleotides immediately flanking the transcription-regulating sequence core in coronavirus subgenomic mRNA synthesis. J Virol 79, 2506-2516 (2005).
23. X. Zhang, C. L. Liao, M. M. Lai, Coronavirus leader RNA regulates and initiates subgenomic mRNA transcription both in trans and in cis. J Virol 68, 4738-4746 (1994).
24. S. G. Sawicki, D. L. Sawicki, S. G. Siddell, A contemporary view of coronavirus transcription. J Virol 81, 20-29 (2007).
25. Y. Yang, W. Yan, B. Hall, X. Jiang, Characterizing transcriptional regulatory sequences in coronaviruses and their role in recombination. bioRxiv, (2020).
26. F. Wu et al., A new coronavirus associated with human respiratory disease in China. Nature 579, 265-269 (2020).
27. A. Vandelli et al., Structural analysis of SARS-CoV-2 genome and predictions of the human interactome. Nucleic Acids Res 48, 11270-11283 (2020).
28. J. R. Cohen, L. D. Lin, C. E. Machamer, Identification of a Golgi complex-targeting signal in the cytoplasmic tail of the severe acute respiratory syndrome coronavirus envelope protein. J Virol 85, 5794-5803 (2011).
29. A. Perrier et al., The C-terminal domain of the MERS coronavirus M protein contains a trans-Golgi network localization signal. J Biol Chem 294, 14406-14421 (2019).
30. D. E. Gordon et al., A SARS-CoV-2 protein interaction map reveals targets for drug repurposing. Nature 583, 459-468 (2020).
31. R. McBride, M. van Zyl, B. C. Fielding, The coronavirus nucleocapsid is a multifunctional protein. Viruses 6, 2991-3018 (2014).
32. S. Alberti, S. Carra, Quality Control of Membraneless Organelles. Journal of Molecular Biology 430, 4711-4729 (2018).
33. S. F. Banani, H. O. Lee, A. A. Hyman, M. K. Rosen, Biomolecular condensates: organizers of cellular biochemistry. Nature Reviews Molecular Cell Biology 18, 285-298 (2017).
34. A. Savastano, A. I. de Opakua, M. Rankovic, M. Zweckstetter, Nucleocapsid protein of SARS-CoV-2 phase separates into RNA-rich polymerase-containing condensates. (2020).
35. H. Chen et al., Liquid-liquid phase separation by SARS-CoV-2 nucleocapsid protein and RNA. Cell Res, (2020).
36. C. Iserman et al., Specific viral RNA drives the SARS CoV-2 nucleocapsid to phase separate. bioRxiv, (2020).
37. T. M. Perdikari et al., SARS-CoV-2 nucleocapsid protein undergoes liquid-liquid phase separation stimulated by RNA and partitions into phases of human ribonucleoproteins. bioRxiv, (2020).
38. J. Cubuk et al., The SARS-CoV-2 nucleocapsid protein is dynamic, disordered, and phase separates with RNA. bioRxiv, (2020).
39. C. Iserman et al. (Cold Spring Harbor Laboratory, 2020).
40. C. R. Carlson et al., Phosphoregulation of phase separation by the SARS-CoV-2 N protein suggests abiophysical basis for its dual functions. Molecular Cell, (2020).
41. L. Mendonca et al., SARS-CoV-2 Assembly and Egress Pathway Revealed by Correlative Multi-modal Multi-scale Cryo-imaging. bioRxiv, (2020).
42. S. Ghosh et al., beta-Coronaviruses Use Lysosomes for Egress Instead of the Biosynthetic Secretory Pathway. Cell 183, 1520-1535 e1514 (2020).
43. Schubert, K., Karousis, E.D., Jomaa, A. et al. SARS-CoV-2 Nsp1 binds the ribosomal mRNA channel to inhibit translation. Nat Struct Mol Biol 27, 959–966 (2020).
44. Chan, Jasper Fuk-Woo et al. Improved Molecular Diagnosis of COVID-19 by the Novel, Highly Sensitive and Specific COVID-19-RdRp/Hel Real-Time Reverse Transcription-PCR Assay Validated In Vitro and with Clinical Specimens. J Clin Microbiol. 2020:58(5)e00310-20. doi:10.1128/JCM.00310-20
45. Nagura-Ikeda M, Imai K, Tabata S, et al. Clinical Evaluation of Self-Collected Saliva by Quantitative Reverse Transcription-PCR (RT-qPCR), Direct RT-qPCR, Reverse Transcription-Loop-Mediated Isothermal Amplification, and a Rapid Antigen Test To Diagnose COVID-19. J Clin Microbiol. 2020;58(9):e01438-20. doi:10.1128/JCM.01438-20
46. Conceicao C, Thakur N, Human S, Kelly JT, Logan L, Bialy D, et al. (2020) The SARS-CoV-2 Spike protein has a broad tropism for mammalian ACE2 proteins. PLoS Biol 18(12): e3001016. https://doi.org/10.1371/journal.pbio.3001016
47. Damas J, Hughes GM, Keough KC, Painter CA, Persky NS, Corbo M, Hiller M, Koepfli KP, Pfenning AR, Zhao H, Genereux DP, Swofford R, Pollard KS, Ryder OA, Nweeia MT, Lindblad-Toh K, Teeling EC, Karlsson EK, Lewin HA. Broad host range of SARS-CoV-2 predicted by comparative and structural analysis of ACE2 in vertebrates. Proc Natl Acad Sci U S A. 2020 Sep 8;117(36):22311-22322. doi: 10.1073/pnas.2010146117. Epub 2020 Aug 21. PMID: 32826334; PMCID: PMC7486773.